# Cobalamin - Chlorobiales

Organism: Chlorobiales
Source: RegPrecise 3
Regulator type: RNA regulatory element
Genomes: Chlorobium limicola DSM 245 (32 genes); Chlorobium phaeobacteroides DSM 266 (9 genes); Prosthecochloris vibrioformis DSM 265 (17 genes); Prosthecochloris aestuarii DSM 271 (34 genes); Pelodictyon luteolum DSM 273 (14 genes); Pelodictyon phaeoclathratiforme BU-1 (12 genes); Chlorobium phaeobacteroides BS1 (11 genes); Chlorobium chlorochromatii CaD3 (4 genes); Chlorobium ferrooxidans DSM 13031 (9 genes); Chlorobaculum parvum NCIB 8327 (27 genes); Chloroherpeton thalassium ATCC 35110 (29 genes)

Regulated gene orthologs, most conserved first:
- btuB7 (Outer membrane vitamin B12 receptor BtuB): 10 of 11 genomes (Clim_1064, Cpha266_1115, Cvib_0812, Paes_1301, Plut_1142, Ppha_1262, Cphamn1_1519, Cag_1014, CferDRAFT_0905, Cpar_1184)
- bluB (Cob(II)yrinic acid a,c-diamide reductase): 10 of 11 genomes (Clim_1065, Cpha266_1116, Paes_1270, Plut_1141, Ppha_1263, Cphamn1_1517, Cag_1013, CferDRAFT_0904, Cpar_1182, Ctha_2225)
- cbiP (Cobyric acid synthase): 10 of 11 genomes (Clim_1066, Cpha266_1117, Cvib_0814, Paes_1269, Plut_1140, Ppha_1264, Cphamn1_1516, Cag_1012, CferDRAFT_0903, Cpar_1181)
- cobD (L-threonine 3-O-phosphate decarboxylase (EC 4.1.1.81)): 10 of 11 genomes (Clim_1067, Cpha266_1118, Cvib_0815, Paes_1268, Plut_1139, Ppha_1265, Cphamn1_1515, Cag_1011, CferDRAFT_0902, Cpar_1180)
- btuC (Vitamin B12 ABC transporter, permease component BtuC): 10 of 11 genomes (Clim_1070, Cpha266_1121, Cvib_0818, Paes_1298, Plut_1136, Ppha_1268, Cphamn1_1513, CferDRAFT_0899, Cpar_1177, Ctha_2450)
- btuD (Vitamin B12 ABC transporter, ATPase component BtuD): 10 of 11 genomes (Clim_1071, Cpha266_1122, Cvib_0819, Paes_1297, Plut_1135, Ppha_1269, Cphamn1_1512, CferDRAFT_0898, Cpar_1176, Ctha_2449)
- cbiB (Adenosylcobinamide-phosphate synthase): 9 of 11 genomes (Clim_1068, Cpha266_1119, Cvib_0816, Paes_1267, Plut_1138, Ppha_1266, Cphamn1_1514, CferDRAFT_0901, Cpar_1179)
- pduO (Cob(I)alamin adenosyltransferase PduO (EC 2.5.1.17)): 9 of 11 genomes (Clim_1069, Cpha266_1120, Cvib_0817, Paes_0326, Plut_1137, Ppha_1267, Cphamn1_1511, CferDRAFT_0900, Cpar_1178)
- PF01261 (Xylose isomerase domain protein TIM barrel): 7 of 11 genomes (Clim_1072, Cpha266_1123, Cvib_0820, Plut_1134, Ppha_1270, CferDRAFT_0897, Cpar_1175)
- nrdD (Ribonucleotide reductase of class III (anaerobic), large subunit (EC 1.17.4.2)): 6 of 11 genomes (Clim_1057, Cvib_0807, Paes_0906, Ppha_2622, Cphamn1_1191, Ctha_0685)
- nrdG (Ribonucleotide reductase of class III (anaerobic), activating protein (EC 1.97.1.4)): 6 of 11 genomes (Clim_1058, Cvib_0808, Paes_0907, Ppha_2621, Cphamn1_1192, Ctha_0686)
- btuF (Vitamin B12 ABC transporter, B12-binding component BtuF): 6 of 11 genomes (Clim_1003, Cvib_0813, Paes_1299, Cphamn1_1518, Cpar_1183, Ctha_2234)
- cobA (Uroporphyrinogen-III methyltransferase (EC 2.1.1.107)): 4 of 11 genomes (Clim_1009, Paes_1293, Cpar_1480, Ctha_2224)
- cbiL (Cobalt-precorrin-2 C20-methyltransferase (EC 2.1.1.130)): 4 of 11 genomes (Clim_1011, Paes_1291, Cpar_1478, Ctha_2221)
- cbiHC (Cobalt-precorrin-3b C17-methyltransferase / Cobalt-precorrin-8x methylmutase (EC 5.4.1.2)): 4 of 11 genomes (Clim_1012, Paes_1290, Cpar_1477, Ctha_2220)
- cbiET (Cobalt-precorrin-6y C5-methyltransferase (EC 2.1.1.-) / Cobalt-precorrin-6y C15-methyltransferase [decarboxylating] (EC 2.1.1.-)): 4 of 11 genomes (Clim_1013, Paes_1289, Cpar_1476, Ctha_2217)
- porB (Predicted porin, Gram-negative type): 3 of 11 genomes (Clim_1059, Paes_0325, Cpar_1485)
- cbiM (Substrate-specific component CbiM of cobalt ECF transporter): 3 of 11 genomes (Clim_1060, Cpar_1484, Ctha_2230)
- cbiN (Additional substrate-specific component CbiN of cobalt ECF transporter): 3 of 11 genomes (Clim_1061, Cpar_1483, Ctha_2229)
- cbiQ (Transmembrane component CbiQ of energizing module of cobalt ECF transporter): 3 of 11 genomes (Clim_1062, Cpar_1482, Ctha_2228)
- cbiO (ATPase component CbiO of energizing module of cobalt ECF transporter): 3 of 11 genomes (Clim_1063, Cpar_1481, Ctha_2227)
- cbiZ (Adenosylcobinamide amidohydrolase (EC 3.5.1.90)): 3 of 11 genomes (Clim_1007, Paes_1295, Ctha_2233)
- PF00795 (Nitrilase/cyanide hydratase and apolipoprotein N-acyltransferase family protein): 3 of 11 genomes (Clim_1008, Paes_1294, Ctha_2232)
- cbiK (Sirohydrochlorin cobaltochelatase CbiK (EC 4.99.1.3)): 3 of 11 genomes (Clim_1010, Paes_1292, Cpar_1479)
- cbiGF (Cobalamin biosynthesis protein CbiG / Cobalt-precorrin-4 C11-methyltransferase (EC 2.1.1.133)): 3 of 11 genomes (Clim_1014, Paes_1288, Cpar_1475)
- cobU (Adenosylcobinamide-phosphate guanylyltransferase (EC 2.7.7.62)): 3 of 11 genomes (Cvib_0821, Plut_1133, Cpar_1174)
- cobT (Nicotinate-nucleotide--dimethylbenzimidazole phosphoribosyltransferase (EC 2.4.2.21)): 3 of 11 genomes (Cvib_0822, Plut_1132, Cpar_1173)
- cobS (Cobalamin-5-phosphate synthase CobS): 3 of 11 genomes (Cvib_0823, Plut_1131, Cpar_1171)
- btuB4 (Outer membrane vitamin B12 receptor BtuB): 2 of 11 genomes (Clim_1023, Paes_1274)
- btuF2 (Vitamin B12 ABC transporter, B12-binding component BtuF): 2 of 11 genomes (Clim_1006, Paes_1285)
- cbiA (Cobyrinic acid a,c-diamide synthase CbiA): 2 of 11 genomes (Cvib_0809, Paes_0327)
- aldH (Putative alcohole dehydrogenase): 2 of 11 genomes (Cvib_0810, Plut_1144)
- btuB3 (Vitamin B12 transporter BtuB3): 2 of 11 genomes (Paes_1282, Ctha_2210)
- btuF3 (Vitamin B12 ABC transporter, B12-binding component BtuF): 1 of 11 genomes (Clim_1024)
- btuC2 (Vitamin B12 ABC transporter, permease component): 1 of 11 genomes (Paes_1283)
- btuD2 (Vitamin B12 ABC transporter, ATPase component): 1 of 11 genomes (Paes_1284)
- metE (5-methyltetrahydropteroyltriglutamate--homocysteine methyltransferase (EC 2.1.1.14)): 1 of 11 genomes (Paes_1272)
- cbiJ (Precorrin-6x reductase CbiJ (EC 1.3.1.54)): 1 of 11 genomes (Paes_1287)
- cbiD (Cobalt-precorrin-6 synthase, anaerobic): 1 of 11 genomes (Paes_1286)
- Cpar_1207 (Hypothetical protein): 1 of 11 genomes (Cpar_1207)
- cbiJD (Cobalt-precorrin-6x reductase (EC 1.3.1.54) / Cobalt-precorrin-6 synthase, anaerobic): 1 of 11 genomes (Cpar_1474)
- btuB5 (Outer membrane vitamin B12 receptor BtuB): 1 of 11 genomes (Ctha_2117)
- btuR (Cob(I)alamin adenosyltransferase (EC 2.5.1.17)): 1 of 11 genomes (Ctha_2119)
- btuB6 (Outer membrane vitamin B12 receptor BtuB): 1 of 11 genomes (Ctha_1003)
- btuN (Optional hypothetical component of the B12 transporter BtuN): 1 of 11 genomes (Ctha_1004)
- nfo (Endonuclease IV (EC 3.1.21.2)): 1 of 11 genomes (Ctha_2231)
- yeeZ (NAD-dependent epimerase/dehydratase): 1 of 11 genomes (Ctha_2226)
- cbiX (Sirohydrochlorin cobaltochelatase (EC 4.99.1.3)): 1 of 11 genomes (Ctha_2223)

Biological process: Cobalamin biosynthesis
Effector: Adenosylcobalamin
Regulator family: RF00174
